Organism: Homo sapiens
Source: UniProt keyword, keyword

Members (26):
1. AKT1, AKT2, EPM2A, GSK3A, GSK3B, PHKA1, PHKA2, PHKB, PHKG1, PHKG2, PPP1CA, PPP1CB, PPP1CC, PPP1R1A, PPP1R2, PPP1R2B, PPP1R2P1, PPP1R3A, PPP1R3B, PPP1R3C, PPP1R3D, PPP1R3E, PYGB, PYGL, PYGM, STBD1

Category: Glycogen metabolism